Target: EPYC
Organism: Homo sapiens
Identifier: Q99645
Protein name: Epiphycan

Regulation collected from pathway and interaction resources:
1. SOX9 (Transcription factor SOX-9) induces transcription of EPYC [ExTRI, NTNU.Curated; PMID 10330124]

Intercellular roles and location: ecm, secreted